EC 1.14.11.55: ectoine hydroxylase (BRENDA) (part 1 of 2)
Synonyms: ectD, ectoine dioxygenase, REctD, Sala_2952, ThpD
KEGG pathways: Glycine, serine and threonine metabolism; Microbial metabolism in diverse environments

Hoeppner, A.; Widderich, N.; Bremer, E.; Smits, S. Overexpression, crystallization and preliminary X-ray crystallographic analysis of the ectoine hydroxylase from Sphingopyxis alaskensis (2014), Acta Crystallogr. Sect. F, 70, 493-496.
Organisms: Sphingopyxis alaskensis
Protein: ectD (Q1GNW5)
Metals and ions: Iron (0.12-0.14 mol per mol of enzyme)
Crystal structure: apo-enzyme crystallizes in space group C2221, the iron-supplemented form displays a P212121 symmetry. The apo form contains one monomer per asymmetric unit whereas the Fe-supplemented form contains a dimer
Cloning: expression in Escherichia coli

Prabhu, J.; Schauwecker, F.; Grammel, N.; Keller, U.; Bernhard, M. Functional expression of the ectoine hydroxylase gene (thpD) from Streptomyces chrysomallus in Halomonas elongata (2004), Appl. Environ. Microbiol., 70, 3130-3132.
Organisms: Streptomyces anulatus
Protein: ectD (Q6QUY7)
Substrates and products: ectoine + 2-oxoglutarate + O2 -> 5-hydroxyectoine + succinate + CO2
Application: synthesis (efficient conversion of ectoine to hydroxyectoine in Halomonas elongata by heterologous expression of the ectoine hydroxylase gene, thpD, from Streptomyces anulatus under cotrol of the Hansenula elongata ectA promoter)
Names used: ThpD

Bursy, J.; Kuhlmann, A.U.; Pittelkow, M.; Hartmann, H.; Jebbar, M.; Pierik, A.J.; Bremer, E. Synthesis and uptake of the compatible solutes ectoine and 5-hydroxyectoine by Streptomyces coelicolor A3(2) in response to salt and heat stresses (2008), Appl. Environ. Microbiol., 74, 7286-7296.
Organisms: Streptomyces coelicolor, Streptomyces coelicolor A3(2)
Substrates and products: ectoine + 2-oxoglutarate + O2 -> 5-hydroxyectoine + succinate + CO2 [Streptomyces coelicolor, Streptomyces coelicolor A3(2)]; no substrate: L-proline [Streptomyces coelicolor, Streptomyces coelicolor A3(2)]
Metals and ions: Fe2+ (stimulation at 1 mM, inhibitory above) [Streptomyces coelicolor]
Inhibitors (-): Fe2+ (stimulation at 1 mM, inhibitory above) [Streptomyces coelicolor]
KM: 2.6 mM for ectoine (pH not specified in the publication, temperature not specified in the publication) [Streptomyces coelicolor]; 6.2 mM for 2-oxoglutarate (pH not specified in the publication, temperature not specified in the publication) [Streptomyces coelicolor]
Specific activity: 20 µmol/min/mg (pH not specified in the publication, temperature not specified in the publication) [Streptomyces coelicolor]
Function: physiological function (the accumulation of the compatible solutes ectoine and 5-hydroxyectoine allows Streptomyces coelicolor A3(2) to fend off the detrimental effects of both high salinity and high temperature on cell physiology) [Streptomyces coelicolor]
Subunits: x * 38500, SDS-PAGE, x * 32833, calculated [Streptomyces coelicolor]
Molecular weight: 32700 Da [Streptomyces coelicolor]
pH optimum: 7.5 [Streptomyces coelicolor]
Temperature optimum: 32 °C [Streptomyces coelicolor]

Bursy, J.; Pierik, A.J.; Pica, N.; Bremer, E. Osmotically induced synthesis of the compatible solute hydroxyectoine is mediated by an evolutionarily conserved ectoine hydroxylase (2007), J. Biol. Chem., 282, 31147-31155.
Organisms: Virgibacillus salexigens
Protein: ectD (Q2TDY4)
Substrates and products: ectoine + 2-oxoglutarate + O2 -> 5-hydroxyectoine + succinate + CO2 (product: reaction is dependent on iron(II), molecular oxygen, and 2-oxoglutarate); the cosubstrate 2-oxoglutarate is stoichiometrically decarboxylated during the hydroxylation of the substrate ectoine. CO2 is thereby liberated from 2-oxoglutarate to form succinate. During the hydroxylation reaction, one atom of the atmospheric oxygen molecule is incorporated into succinate, whereas the other atom is incorporated into the hydroxy group formed on ectoine
Metals and ions: Fe2+ (presence of Fe2+ is required)
Inhibitors (-): ascorbate (5 mM, 70% inhibition)
KM: 3.5 mM for ectoine (pH 7.5, 32°C); 5.2 mM for 2-oxoglutarate (pH 7.5, 32°C)
Specific activity: 3.06 µmol/min/mg (pH 7.5, 32°C)
Expression: ectoine production is linearly correlated with the salinity of the growth medium. The formation of 5-hydroxyectoine is primarily a stationary growth phase phenomenon. The transcript levels of the ectABC and ectD genes increase as a function of salinity
Subunits: monomer (1 * 34000, SDS-PAGE, 1 * 34400, mass spectrometry)
Molecular weight: 34000 Da; 34400 Da; 36000 Da (gel filtration)
pH optimum: 7.5
Temperature optimum: 32 °C

Hoeppner, A.; Widderich, N.; Lenders, M.; Bremer, E.; Smits, S.H. Crystal structure of the ectoine hydroxylase, a snapshot of the active site (2014), J. Biol. Chem., 289, 29570-29583.
Organisms: Sphingopyxis alaskensis, Sphingopyxis alaskensis DSM 13593
Protein: ectD (Q1GNW5) [Sphingopyxis alaskensis, Sphingopyxis alaskensis DSM 13593]
Substrates and products: ectoine + 2-oxoglutarate + O2 -> 5-hydroxyectoine + succinate + CO2 [Sphingopyxis alaskensis, Sphingopyxis alaskensis DSM 13593]
KM: 2.7 mM for 2-oxoglutarate (pH 8.0, 40°C) [Sphingopyxis alaskensis]; 9.8 mM for ectoine (pH 8.0, 40°C) [Sphingopyxis alaskensis]
Variants: E140A (residue involved in dimerization, activity similar to wild-type) [Sphingopyxis alaskensis]; Q127A (residue involved in ectoine binding, about 1% of wild-type activity) [Sphingopyxis alaskensis]; R139A (residue involved in dimerization, activity similar to wild-type) [Sphingopyxis alaskensis]; R139A/E140A (residues involved in dimerization, activity similar to wild-type) [Sphingopyxis alaskensis]; R280A (residue involved in ectoine binding, about 8% of wild-type activity) [Sphingopyxis alaskensis]; T149A (residue involved in ectoine binding, about 4% of wild-type activity) [Sphingopyxis alaskensis]; W150A (residue involved in ectoine binding, about 2% of wild-type activity) [Sphingopyxis alaskensis]
Subunits: dimer (2 * 35290, calculated, recombinant Strep-tagged protein) [Sphingopyxis alaskensis]
Molecular weight: 35290 Da [Sphingopyxis alaskensis]; 70730 Da (light scattering, recombinant Strep-tagged protein) [Sphingopyxis alaskensis]
Crystal structure: crystal structure in its apo-form, in complex with iron, and in complex with iron, cosubstrate 2-oxoglutarate, and 5-hydroxyectoine. The iron and 2-oxoglutarate ligands are bound within the active site in a fashion similar to that found in other members of the dioxygenase superfamily. 5-Hydroxyectoine is bound by residues residues His144, His245, and Asp146 forming the 2-His-1-carboxylate facial triad [Sphingopyxis alaskensis]
Names used: Sala_2952 [Sphingopyxis alaskensis]

Eilert, E.; Kranz, A.; Hollenberg, C.P.; Piontek, M.; Suckow, M. Synthesis and release of the bacterial compatible solute 5-hydroxyectoine in Hansenula polymorpha (2013), J. Biotechnol., 167, 85-93.
Organisms: Halomonas elongata, Halomonas elongata DSM 2581
Protein: ectD (E1VA04) [Halomonas elongata, Halomonas elongata DSM 2581]
Application: synthesis (expression of 5-hydroxyectoine biosynthesis enzymes EctA, EctB, EctC, and EctD in Hansenula polymorpha. 5-Hydroxyectoine synthesis in gram per liter scale (2.8 g/l culture supernatant, 365 mol/g dry cell weight) can be achieved, with almost 100% conversion of ectoine to 5-hydroxyectoine without necessity of high salinity) [Halomonas elongata]
Names used: REctD [Halomonas elongata]

Widderich, N.; Pittelkow, M.; Hoeppner, A.; Mulnaes, D.; Buckel, W.; Gohlke, H.; Smits, S.H.; Bremer, E. Molecular dynamics simulations and structure-guided mutagenesis provide insight into the architecture of the catalytic core of the ectoine hydroxylase (2014), J. Mol. Biol., 426, 586-600.
Organisms: Virgibacillus salexigens
Protein: ectD (Q2TDY4)
Substrates and products: ectoine + 2-oxoglutarate + O2 -> 5-hydroxyectoine + succinate + CO2
KM: 5.9 mM for ectoine (wild-type, pH 7.5, 32°C); 6.8 mM for ectoine (mutant S205A, pH 7.5, 32°C); 7.1 mM for ectoine (mutant P198A, pH 7.5, 32°C); 8 mM for ectoine (mutant F263Y, pH 7.5, 32°C); 17.3 mM for ectoine (mutant S165A, pH 7.5, 32°C); 19.6 mM for ectoine (mutant F242Y, pH 7.5, 32°C)
Variants: A163C (residue is not involved in ligand binding); A163C/S244C (residues are not involved in ligand binding); D148A (loss of activity. Residue is involved in binding of Fe2+); D148E (loss of activity. Residue is involved in binding of Fe2+); F143A (loss of activity. Residue is involved in binding of 2-oxoglutarate); F143W (loss of activity. Residue is involved in binding of 2-oxoglutarate); F143Y (loss of activity. Residue is involved in binding of 2-oxoglutarate); F242A (loss of activity. Residue is involved in binding of ectoine); F242W (loss of activity. Residue is involved in binding of ectoine); F242Y (3fold increase in Km value); F263A (loss of activity. Residue is involved in binding of ectoine); F263W (loss of activity. Residue is involved in binding of ectoine); F263Y (30% increase in Km value); F95A (loss of activity. Residue is involved in binding of 2-oxoglutarate); H146A (loss of activity. Residue is involved in binding of Fe2+); H248A (loss of activity. Residue is involved in binding of Fe2+); N133A (loss of activity. Residue is involved in binding of 2-oxoglutarate); N261A (residue is not involved in ligand binding); P198A (activity similar to wild-type, residue of loop region); Q129A (loss of activity. Residue is involved in binding of ectoine); R131A (loss of activity. Residue is involved in binding of 2-oxoglutarate); R259A (loss of activity. Residue is involved in binding of 2-oxoglutarate); R259H (loss of activity. Residue is involved in binding of 2-oxoglutarate); R259K (loss of activity. Residue is involved in binding of 2-oxoglutarate); R259Q (loss of activity. Residue is involved in binding of 2-oxoglutarate); S165A (3fold increase in Km value); S167A (residue is not involved in ligand binding); S205A (activity similar to wild-type, residue of loop region); S244C (residue is not involved in ligand binding); S250A (loss of activity. Residue is involved in binding of 2-oxoglutarate); V265A (residue is not involved in ligand binding); V265L (residue is not involved in ligand binding); V265T (residue is not involved in ligand binding); W152A (loss of activity. Residue is involved in binding of ectoine); W152F (loss of activity. Residue is involved in binding of ectoine); W152Y (loss of activity. Residue is involved in binding of ectoine)
Crystal structure: structural comparison, molecular dynamics simulations, and site-directed mutagenesis suggest the positioning of the iron, ectoine, and 2-oxoglutarate ligands in close proximity to each other and with a spatial orientation that will allow the region-selective and stereo-specific hydroxylation of (4S)-ectoine to (4S,5S)-5-hydroxyectoine

Reuter, K.; Pittelkow, M.; Bursy, J.; Heine, A.; Craan, T.; Bremer, E. Synthesis of 5-hydroxyectoine from ectoine: crystal structure of the non-heme iron(II) and 2-oxoglutarate-dependent dioxygenase EctD (2010), PLoS ONE, 5, e10647.
Organisms: Virgibacillus salexigens
Protein: ectD (Q2TDY4)
Crystal structure: crystal structure in complex with Fe3+ at a resolution of 1.85 A. The core of the EctD structure consists of a double-stranded beta-helix forming the main portion of the active-site of the enzyme. The positioning of the iron ligand in the active site is mediated by an evolutionarily conserved 2-His-1-carboxylate iron-binding motif. The side chains of the three residues forming this iron-binding site protrude into a deep cavity in the EctD structure that also harbours the 2-oxoglutarate cosubstrate-binding site
Cloning: expression in Escherichia coli

Widderich, N.; Hoeppner, A.; Pittelkow, M.; Heider, J.; Smits, S.H.; Bremer, E. Biochemical properties of ectoine hydroxylases from extremophiles and their wider taxonomic distribution among microorganisms (2014), PLoS ONE, 9, e93809.
Organisms: Acidiphilium cryptum, Alkalilimnicola ehrlichii, Halomonas elongata, Halomonas elongata DSM 2581, Paenibacillus lautus, Pseudomonas stutzeri, Pseudomonas stutzeri A1501, Sphingopyxis alaskensis, Sphingopyxis alaskensis DSM 13593, Virgibacillus salexigens
Protein: ectD gene optimized for the expression in Escherichia coli [Acidiphilium cryptum, Alkalilimnicola ehrlichii]; ectD (E1VA04) [Halomonas elongata, Halomonas elongata DSM 2581]; A0A1R1AUM9 (ectD gene optimized for the expression in Escherichia coli) [Paenibacillus lautus]; ectD (Q1GNW5) [Sphingopyxis alaskensis, Sphingopyxis alaskensis DSM 13593]; ectD (Q2TDY4) [Virgibacillus salexigens]
Natural substrates and products: ectoine + 2-oxoglutarate + O2 => 5-hydroxyectoine + succinate + CO2 [Pseudomonas stutzeri, Virgibacillus salexigens, Sphingopyxis alaskensis, Halomonas elongata, Paenibacillus lautus, Alkalilimnicola ehrlichii, Acidiphilium cryptum, Pseudomonas stutzeri A1501, Sphingopyxis alaskensis DSM 13593, Halomonas elongata DSM 2581]; ectoine hydroxylase operates exclusively in one direction under physiologically relevant conditions to direct the formation of 5-hydroxyectoine from the precursor ectoine [Pseudomonas stutzeri, Virgibacillus salexigens, Sphingopyxis alaskensis, Halomonas elongata, Paenibacillus lautus, Alkalilimnicola ehrlichii, Acidiphilium cryptum, Pseudomonas stutzeri A1501, Sphingopyxis alaskensis DSM 13593, Halomonas elongata DSM 2581]
Metals and ions: Iron (the iron ligand is bound via interaction with histidine side-chains His146 and His248, and the side-chain of Asp-148. These residues form a conserved H6D/E H motif, the so-called 2-His-1-carboxylate facial triad) [Pseudomonas stutzeri, Virgibacillus salexigens, Sphingopyxis alaskensis, Halomonas elongata, Paenibacillus lautus, Alkalilimnicola ehrlichii, Acidiphilium cryptum]; KCl (maximum activity in presence of 100 mM KCl) [Sphingopyxis alaskensis, Acidiphilium cryptum]; KCl (maximum activity in presence of 150 mM KCl) [Pseudomonas stutzeri, Virgibacillus salexigens, Halomonas elongata, Alkalilimnicola ehrlichii]; KCl (maximum activity in presence of 200 mM KCl) [Paenibacillus lautus]; NaCl (maximum activity in presence of 100 mM KCl. High concentrations of NaCl are inhibitory) [Pseudomonas stutzeri, Virgibacillus salexigens, Sphingopyxis alaskensis, Halomonas elongata]; NaCl (maximum activity in presence of 150 mM KCl. High concentrations of NaCl are inhibitory) [Paenibacillus lautus, Alkalilimnicola ehrlichii]; NaCl (maximum activity in presence of 50 mM KCl. High concentrations of NaCl are inhibitory) [Acidiphilium cryptum]
Inhibitors (-): NaCl (maximum activity in presence of 50 mM KCl. High concentrations of NaCl are inhibitory) [Acidiphilium cryptum]; NaCl (maximum activity in presence of 150 mM KCl. High concentrations of NaCl are inhibitory) [Alkalilimnicola ehrlichii, Paenibacillus lautus]; NaCl (maximum activity in presence of 100 mM KCl. High concentrations of NaCl are inhibitory) [Halomonas elongata, Pseudomonas stutzeri, Sphingopyxis alaskensis, Virgibacillus salexigens]
KM: 2.7 mM for 2-oxoglutarate (pH 7.5, 32°C) [Sphingopyxis alaskensis]; 3.9 mM for 2-oxoglutarate (pH 7.5, 32°C) [Paenibacillus lautus]; 4.1 mM for 2-oxoglutarate (pH 7.5, 32°C) [Acidiphilium cryptum]; 4.6 mM for 2-oxoglutarate (pH 7.5, 32°C) [Pseudomonas stutzeri]; 4.8 mM for 2-oxoglutarate (pH 7.5, 32°C) [Halomonas elongata]; 4.9 mM for 2-oxoglutarate (pH 7.5, 32°C) [Virgibacillus salexigens]; 5 mM for 2-oxoglutarate (pH 7.5, 32°C) [Alkalilimnicola ehrlichii]; 5.7 mM for ectoine (pH 7.5, 32°C) [Halomonas elongata]; 5.9 mM for ectoine (pH 7.5, 32°C) [Virgibacillus salexigens]; 6.2 mM for ectoine (pH 7.5, 32°C) [Pseudomonas stutzeri]; 9 mM for ectoine (pH 7.5, 32°C) [Alkalilimnicola ehrlichii]; 9.5 mM for ectoine (pH 7.5, 32°C) [Paenibacillus lautus]; 9.8 mM for ectoine (pH 7.5, 32°C) [Sphingopyxis alaskensis]; 10 mM for ectoine (pH 7.5, 32°C) [Acidiphilium cryptum]
kcat: 1.2 s-1 for ectoine (pH 7.5, 32°C) [Sphingopyxis alaskensis, Alkalilimnicola ehrlichii]; 1.6 s-1 for ectoine (pH 7.5, 32°C) [Paenibacillus lautus]; 2.8 s-1 for ectoine (pH 7.5, 32°C) [Halomonas elongata]; 3.4 s-1 for ectoine (pH 7.5, 32°C) [Acidiphilium cryptum]; 7.7 s-1 for ectoine (pH 7.5, 32°C) [Virgibacillus salexigens]; 8.9 s-1 for ectoine (pH 7.5, 32°C) [Pseudomonas stutzeri]
kcat/KM: 0.12 mM-1 s-1 for ectoine (pH 7.5, 32°C) [Sphingopyxis alaskensis]; 0.13 mM-1 s-1 for ectoine (pH 7.5, 32°C) [Alkalilimnicola ehrlichii]; 0.17 mM-1 s-1 for ectoine (pH 7.5, 32°C) [Paenibacillus lautus]; 0.34 mM-1 s-1 for ectoine (pH 7.5, 32°C) [Acidiphilium cryptum]; 0.49 mM-1 s-1 for ectoine (pH 7.5, 32°C) [Halomonas elongata]; 1.31 mM-1 s-1 for ectoine (pH 7.5, 32°C) [Virgibacillus salexigens]; 1.44 mM-1 s-1 for ectoine (pH 7.5, 32°C) [Pseudomonas stutzeri]
Subunits: x * 34200, SDS-PAGE [Pseudomonas stutzeri]; x * 34400, SDS-PAGE [Virgibacillus salexigens]; x * 34800, SDS-PAGE [Paenibacillus lautus]; x * 34300, SDS-PAGE [Alkalilimnicola ehrlichii]; x * 34100, SDS-PAGE [Sphingopyxis alaskensis, Acidiphilium cryptum]; x * 37400, SDS-PAGE [Halomonas elongata]
Molecular weight: 34100 Da [Sphingopyxis alaskensis, Acidiphilium cryptum]; 34200 Da (x * 34200, SDS-PAGE) [Pseudomonas stutzeri]; 34300 Da (x * 34300, SDS-PAGE) [Alkalilimnicola ehrlichii]; 34400 Da (x * 34400, SDS-PAGE) [Virgibacillus salexigens]; 34800 Da (x * 34800, SDS-PAGE) [Paenibacillus lautus]; 37400 Da [Halomonas elongata]
pH optimum: 7.5 [Pseudomonas stutzeri, Virgibacillus salexigens, Paenibacillus lautus, Alkalilimnicola ehrlichii]; 8 [Sphingopyxis alaskensis, Halomonas elongata, Acidiphilium cryptum]
pH range: 5.5-9.6 [Pseudomonas stutzeri, Virgibacillus salexigens, Sphingopyxis alaskensis, Paenibacillus lautus, Acidiphilium cryptum]; 6.5-9.6 [Halomonas elongata, Alkalilimnicola ehrlichii]
Temperature optimum: 32 °C [Virgibacillus salexigens, Halomonas elongata, Acidiphilium cryptum]; 35 °C [Pseudomonas stutzeri, Alkalilimnicola ehrlichii]; 40 °C [Sphingopyxis alaskensis, Paenibacillus lautus]
Temperature range: 5-50 °C [Virgibacillus salexigens, Sphingopyxis alaskensis]; 5-47 °C [Halomonas elongata]; 10-50 °C [Pseudomonas stutzeri]; 10-47 °C [Acidiphilium cryptum]; 15-50 °C [Paenibacillus lautus]; 15-45 °C [Alkalilimnicola ehrlichii]
pI: 5.5 (calculated) [Pseudomonas stutzeri, Sphingopyxis alaskensis]; 5.6 (calculated) [Paenibacillus lautus]; 5.7 (calculated) [Alkalilimnicola ehrlichii]; 5.8 (calculated) [Virgibacillus salexigens, Halomonas elongata, Acidiphilium cryptum]
Crystal structure: to 1.9 A resolution, and comparison of iron-bound and apo structure. The iron ligand is bound via interaction with histidine side-chains His146 and His248, and the side-chain of Asp-148. These residues form a conserved H6D/E H motif, the so-called 2-His-1-carboxylate facial triad [Virgibacillus salexigens]
Names used: ectD [Pseudomonas stutzeri, Virgibacillus salexigens, Sphingopyxis alaskensis, Halomonas elongata, Paenibacillus lautus, Alkalilimnicola ehrlichii, Acidiphilium cryptum]; Sala_2952 [Sphingopyxis alaskensis]

Yang, J.; Wang, Q.; Xu, S.; Guan, W.; Zhao, B.; Dong, H.; Ju, J. Crystallization and X-ray diffraction of an ectoine hydroxylase from Bacillus pseudofirmus OF4 (2015), Wei Sheng Wu Xue Bao, 55, 1468-1474.
Organisms: Alkalihalophilus pseudofirmus, Alkalihalophilus pseudofirmus OF4
Protein: ectD (D3FWN2) [Alkalihalophilus pseudofirmus, Alkalihalophilus pseudofirmus OF4]
Crystal structure: to 2.4 A resolution, space group P1, with unit-cell parameters a 45.18 A, b 58.87 A, c 68.81 A, alpha 77.48 degrees, beta 86.03 degrees, gamma 66.97 degrees. The asymmetric unit contains two molecules with a Mattews coefficient of about 2.44 A3/Da and a solvent content of 49.53% [Alkalihalophilus pseudofirmus]
Cloning: expression in Escherichia coli [Alkalihalophilus pseudofirmus]
Names used: ectD [Alkalihalophilus pseudofirmus]

Tao, P.; Li, H.; Yu, Y.; Gu, J.; Liu, Y. Ectoine and 5-hydroxyectoine accumulation in the halophile Virgibacillus halodenitrificans PDB-F2 in response to salt stress (2016), Appl. Microbiol. Biotechnol., 100, 6779-6789 .
Organisms: Virgibacillus halodenitrificans, Virgibacillus halodenitrificans PDB-F2
Protein: thpD (A0A1B1SPG3) [Virgibacillus halodenitrificans, Virgibacillus halodenitrificans PDB-F2]
Natural substrates and products: ectoine + 2-oxoglutarate + O2 => 5-hydroxyectoine + succinate + CO2 [Virgibacillus halodenitrificans, Virgibacillus halodenitrificans PDB-F2]
Expression: up-regulated (enzyme expression increases in the presence of up to 10-15% (w/v) NaCl) [Virgibacillus halodenitrificans]
Names used: ectD [Virgibacillus halodenitrificans]

Widderich, N.; Czech, L.; Elling, F.J.; Koenneke, M.; Stoeveken, N.; Pittelkow, M.; Riclea, R.; Dickschat, J.S.; Heider, J.; Bremer, E. Strangers in the archaeal world osmostress-responsive biosynthesis of ectoine and hydroxyectoine by the marine thaumarchaeon Nitrosopumilus maritimus (2016), Environ. Microbiol., 18, 1227-1248 .
Organisms: Nitrosopumilus maritimus
Natural substrates and products: ectoine + 2-oxoglutarate + O2 -> 5-hydroxyectoine + succinate + CO2
Subunits: homodimer (2 * 35800, Strep-tagged enzyme, calculated from amino acid sequence)
Molecular weight: 71400 Da (gel filtration)
Cloning: expressed in Escherichia coli BL21 cells
Purification: Streptactin matrix chromatography
Names used: ectD

Widderich, N.; Pittelkow, M.; Höppner, A.; Mulnaes, D.; Buckel, W.; Gohlke, H.; Smits, S.; Bremer, E. Molecular dynamics simulations and structure-guided mutagenesis provide insight into the architecture of the catalytic core of the ectoine hydroxylase (2014), J. Mol. Biol., 426, 586-600 .
Organisms: Virgibacillus salexigens
Protein: ectD (Q2TDY4)
Natural substrates and products: (4S)-ectoine + 2-oxoglutarate + O2 -> (4S,5S)-5-hydroxyectoine + succinate + CO2
Metals and ions: Fe2+ (required)
KM: 4.5 mM for (4S)-ectoine (mutant A163C/S244C, at pH 7.5 and 32°C); 5.5 mM for (4S)-ectoine (mutant N261A, at pH 7.5 and 32°C); 5.9 mM for (4S)-ectoine (wild type enzyme, at pH 7.5 and 32°C); 6 mM for (4S)-ectoine (mutant A163C, at pH 7.5 and 32°C); 6.2 mM for (4S)-ectoine (mutant S244C, at pH 7.5 and 32°C); 6.8 mM for (4S)-ectoine (mutant S205A, at pH 7.5 and 32°C); 6.9 mM for (4S)-ectoine (mutant S167A, at pH 7.5 and 32°C); 7.1 mM for (4S)-ectoine (mutant P198A, at pH 7.5 and 32°C); 8 mM for (4S)-ectoine (mutant F263Y, at pH 7.5 and 32°C); 9.7 mM for (4S)-ectoine (mutant V265T, at pH 7.5 and 32°C); 16.2 mM for (4S)-ectoine (mutant V265A, at pH 7.5 and 32°C); 17.3 mM for (4S)-ectoine (mutant S165A, at pH 7.5 and 32°C); 19.6 mM for (4S)-ectoine (mutant F242Y, at pH 7.5 and 32°C); 24.6 mM for (4S)-ectoine (mutant V265L, at pH 7.5 and 32°C)
Variants: A163C (the mutant shows reduced activity compared to the wild type enzyme); A163C/S244C (the mutant shows increased activity compared to the wild type enzyme); D148A (inactive); D148E (inactive); F143A (inactive); F143W (inactive); F143Y (inactive); F242A (inactive); F242W (inactive); F242Y (the mutant shows reduced activity compared to the wild type enzyme); F263A (inactive); F263W (inactive); F263Y (the mutant shows reduced activity compared to the wild type enzyme); F95A (inactive); H146A (inactive); H248A (inactive); N133A (inactive); N261A (the mutant shows reduced activity compared to the wild type enzyme); P198A (the mutant shows reduced activity compared to the wild type enzyme); Q129A (inactive); R131A (inactive); R259A (inactive); R259H (inactive); R259K (inactive); R259Q (inactive); S165A (the mutant shows reduced activity compared to the wild type enzyme); S167A (the mutant shows about wild type activity); S205A (the mutant shows reduced activity compared to the wild type enzyme); S244C (the mutant shows reduced activity compared to the wild type enzyme); S250A (inactive); V265A (the mutant shows reduced activity compared to the wild type enzyme); V265L (the mutant shows reduced activity compared to the wild type enzyme); V265T (the mutant shows reduced activity compared to the wild type enzyme); W152A (inactive); W152F (inactive); W152Y (inactive)
Cloning: expressed in Escherichia coli DH5alpha cells
Names used: ectD

Hara, R.; Nishikawa, T.; Okuhara, T.; Koketsu, K.; Kino, K. Ectoine hydroxylase displays selective trans-3-hydroxylation activity towards L-proline (2019), Appl. Microbiol. Biotechnol., 103, 5689-5698 .
Organisms: Halomonas elongata, Halomonas elongata DSM 2581, Streptomyces cattleya, Streptomyces cattleya NBRC 14057
Protein: ectD (E1VA04) [Halomonas elongata, Halomonas elongata DSM 2581]; SCATT_10620 (F8JYW1) [Streptomyces cattleya, Streptomyces cattleya NBRC 14057]
Substrates and products: ectoine + 2-oxoglutarate + O2 -> 5-hydroxyectoine + succinate + CO2 [Halomonas elongata, Streptomyces cattleya, Halomonas elongata DSM 2581, Streptomyces cattleya NBRC 14057]; L-proline + 2-oxoglutarate + O2 -> trans-3-hydroxyproline + succinate + CO2 [Halomonas elongata, Streptomyces cattleya, Halomonas elongata DSM 2581, Streptomyces cattleya NBRC 14057]
Inhibitors (-): 1,10-phenanthroline (complete loss of activity) [Halomonas elongata, Streptomyces cattleya]; Co2+ (more than 50% decrease in activity) [Halomonas elongata, Streptomyces cattleya]; Cu2+ (more than 50% decrease in activity) [Halomonas elongata, Streptomyces cattleya]; EDTA (complete loss of activity) [Halomonas elongata, Streptomyces cattleya]; Mn2+ (more than 50% decrease in activity) [Halomonas elongata, Streptomyces cattleya]; Ni2+ (more than 50% decrease in activity) [Halomonas elongata, Streptomyces cattleya]; Zn2+ (more than 50% decrease in activity) [Halomonas elongata, Streptomyces cattleya]
KM: 0.56 mM for ectoine (pH 7.5, 30°C) [Halomonas elongata]; 1.7 mM for ectoine (pH 7.5, 30°C) [Streptomyces cattleya]; 5.5 mM for L-proline (pH 7.5, 30°C) [Halomonas elongata]; 17 mM for L-proline (pH 7.5, 30°C) [Streptomyces cattleya]
kcat: 0.029 s-1 for L-proline (pH 7.5, 30°C) [Halomonas elongata]; 0.11 s-1 for L-proline (pH 7.5, 30°C) [Streptomyces cattleya]; 0.22 s-1 for ectoine (pH 7.5, 30°C) [Halomonas elongata]; 0.55 s-1 for ectoine (pH 7.5, 30°C) [Streptomyces cattleya]
kcat/KM: 0.0007 mM-1 s-1 for L-proline (pH 7.5, 30°C) [Streptomyces cattleya]; 0.0053 mM-1 s-1 for L-proline (pH 7.5, 30°C) [Halomonas elongata]; 0.33 mM-1 s-1 for ectoine (pH 7.5, 30°C) [Streptomyces cattleya]; 0.39 mM-1 s-1 for ectoine (pH 7.5, 30°C) [Halomonas elongata]
pH optimum: 7.5 [Halomonas elongata, Streptomyces cattleya]
Temperature optimum: 30 °C [Halomonas elongata, Streptomyces cattleya]
Cloning: expression in Escherichia coli [Streptomyces cattleya]
Names used: ectD [Halomonas elongata, Streptomyces cattleya]; HELO_4008 [Halomonas elongata]; SCATT_10620 [Streptomyces cattleya]

Czech, L.; Wilcken, S.; Czech, O.; Linne, U.; Brauner, J.; Smits, S.H.J.; Galinski, E.A.; Bremer, E. Exploiting substrate promiscuity of ectoine hydroxylase for regio- and stereoselective modification of homoectoine (2019), Front. Microbiol., 10, 2745 .
Organisms: Sphingopyxis alaskensis, Sphingopyxis alaskensis DSM 13593, Stutzerimonas stutzeri, Stutzerimonas stutzeri A1501
Protein: ectD (Q1GNW5) [Sphingopyxis alaskensis, Sphingopyxis alaskensis DSM 13593]; ectD (A4VFY4) (i.e. Pseudomonas stutzeri) [Stutzerimonas stutzeri, Stutzerimonas stutzeri A1501]
Substrates and products: ectoine + 2-oxoglutarate + O2 -> 5-hydroxyectoine + succinate + CO2 [Sphingopyxis alaskensis, Stutzerimonas stutzeri, Stutzerimonas stutzeri A1501, Sphingopyxis alaskensis DSM 13593]; L-homoectoine + 2-oxoglutarate + O2 -> trans-5-hydroxy-L-homoectoine + succinate + CO2 [Sphingopyxis alaskensis, Stutzerimonas stutzeri, Stutzerimonas stutzeri A1501, Sphingopyxis alaskensis DSM 13593]
KM: 0.8 mM for ectoine (pH 7.5, 35°C) [Sphingopyxis alaskensis]; 2.3 mM for ectoine (pH 7.5, 35°C) [Stutzerimonas stutzeri]; 2.6 mM for L-homoectoine (pH 7.5, 35°C) [Stutzerimonas stutzeri]; 3.1 mM for L-homoectoine (pH 7.5, 35°C) [Sphingopyxis alaskensis]
Subunits: x * 34140, calculated from sequence [Sphingopyxis alaskensis]; x * 34180, calculated from sequence and SDS-PAGE [Stutzerimonas stutzeri]
pI: 5.5 (calculated from sequence) [Sphingopyxis alaskensis, Stutzerimonas stutzeri]
Crystal structure: modeling and docking of different substrates into the crystal structure. The spatial positioning of homoectoine and its hydroxylated derivative in the reaction chamber are super-imposable with that of the 5-hydroxyectoine molecule [Sphingopyxis alaskensis]
Application: synthesis (an Escherichia coli cell factory expressing the Pseudomonas stutzeri ectD gene from a synthetic promoter imports homoectoine via the ProU and ProP compatible solute transporters, hydroxylates it, and secretes the formed trans-5-hydroxyhomoectoine, independent from all currently known mechanosensitive channels, into the growth medium) [Stutzerimonas stutzeri]

Chen, W.C.; Hsu, C.C.; Wang, L.F.; Lan, J.C.; Chang, Y.K.; Wei, Y.H. Exploring useful fermentation strategies for the production of hydroxyectoine with a halophilic strain, Halomonas salina BCRC 17875 (2019), J. Biosci. Bioeng., 128, 332-336 .
Organisms: Halomonas salina, Halomonas salina BCRC 17875
Application: synthesis (effect of medium formulation (i.e., yeast extract (YE) medium and high yeast extract (HYE) medium) on hydroxyectoine production. Hydroxyectoine production is elevated when the high yeast extract medium is utilized. Hydroxyectoine production increases to 2.9 g/l when 50 mM of 2-oxoglutarate and 1 mM of iron are added to the high yeast extract medium) [Halomonas salina]

Argandona, M.; Piubeli, F.; Reina-Bueno, M.; Nieto, J.J.; Vargas, C. New insights into hydroxyectoine synthesis and its transcriptional regulation in the broad-salt growing halophilic bacterium Chromohalobacter salexigens (2021), Microb. Biotechnol., 14, 1472-1493 .
Organisms: Chromohalobacter salexigens, Chromohalobacter salexigens DSM 3043
Protein: Csal_3003 (Q1QT61), ectD (Q1RPP0) (Csal_3003 (Q1QT61): isoform EctE; ectD (Q1RPP0): isoform EctD) [Chromohalobacter salexigens]; Csal_3003 (Q1QT61) (isoform EctE) [Chromohalobacter salexigens DSM 3043]
Function: physiological function (the ectoine content of single isoform EctE or EctD mutants is similar to that of the wild-type at any condition tested. The ectoine content of the double mutant EctD/EctE is slightly lower at high salinity. At high salinity, the hydroxyectoine level of the EctD mutant is reduced to 56.1% of the wild-type level, whereas that of the ectE mutant is not significatively lower. The double EctD/EctE mutant does not accumulate hydroxyectoine. At high salinity plus high temperature, the hydroxyectoine content of the EctE mutant is reduced to 37.6% of the wild-type level. Growth of the EctD and EctD/EctE mutants is severely impaired at high temperature) [Chromohalobacter salexigens]
Expression: expression of isoform EctE is always stress factor RpoS-dependent regardless of the growth phase and osmotic or heat stress conditions [Chromohalobacter salexigens]; osmoregulated expression of ectD at exponential phase, and the thermoregulated expression of ectD at the stationary phase are dependent on the general stress factor RpoS. AraC-GlxA-like EctZ transcriptional regulator under exponential growth acts as both a transcriptional activator of osmoregulated EctD expression and a repressor of isoform EctE transcription [Chromohalobacter salexigens]
Names used: Csal_3003 [Chromohalobacter salexigens]; EctE [Chromohalobacter salexigens]